SBML model, repository sybila/biodivine-boolean-models: Cacace2020 - Logical model of the regulatory network controlling T cell commitment (part 1 of 2)

Boolean approaches and extensions thereof are becoming increasingly popular to model signaling and regulatory networks, including those controlling cell differentiation, pattern formation and embryonic development. Here, we describe a logical modeling framework relying on three steps: the delineation of a regulatory graph, the specification of multilevel components, and the encoding of Boolean rules specifying the behavior of model components depending on the levels or activities of their regulators. Referring to a non-deterministic, asynchronous updating scheme, we present several complementary methods and tools enabling the computation of stable activity patterns, the verification of the reachability of such patterns, as well as the generation of mean temporal evolution curves and the computation of the probabilities to reach distinct activity patterns. We apply this logical framework to the regulatory network controlling T lymphocyte specification. This process involves cross-regulations between specific T cell regulatory factors and factors driving alternative differentiation pathways, which remain accessible during the early steps of thymocyte development. Many transcription factors needed for T cell specification are required in other hematopoietic differentiation pathways and are combined in a fine-tuned, time-dependent fashion to achieve T cell commitment. Using the software GINsim, we integrated current knowledge into a dynamical model, which recapitulates the main developmental steps from early progenitors entering the thymus up to T cell commitment, as well as the impact of various documented environmental and genetic perturbations. Our model analysis further enabled the identification of several knowledge gaps. The model, software and whole analysis workflow are provided in computer-readable and executable form to ensure reproducibility and ease extensions.


Species
- CEBPb: initial 0; levels 0-1
- CEBPa: initial 1; levels 0-1. - Bcl11b: Bcl11b-/- LSK, Bcl11b OE and subsequent in vitro diff into T cells (DLL4-IL7 medium), mRNA analysis, Ikawa, T. et al. An essential developmental checkpoint for production of the T cell lineage. Science 329, 93–6 (2010). - Gata3: Bcl2-transgenic thymocytes, Gata3 OE and culture with OP9 stromal cells or OP9-DL1 (to assess Gata3 Notch-dep and indep functions), mRNA analysis, Taghon, T., Yui, M. a & Rothenberg, E. V. Mast cell lineage diversion of T lineage precursors by the essential T cell transcription factor GATA-3. Nat. Immunol. 8, 845–55 (2007). -IL-7: Bcl11b-/- FL LSK, Bcl11b OE
- Id2: initial 1; levels 0-1. - Bcl11b: BCL11b-/- DP thymocytes, mRNA expression profiling, ChIP-seq using Bcl11b-Ab (in WT thymocytes). Kastner, P. et al. Bcl11b represses a mature T-cell gene expression program in immature CD4(+)CD8(+) thymocytes. Eur. J. Immunol. 40, 2143–54 (2010). -Pu.1: Thy1+ fetal thymocytes; PU.1 OE + mRNA expression analysis. Franco, C. B. et al. Notch/Delta signaling constrains reengineering of pro-T cells by PU.1. Proc. Natl. Acad. Sci. U. S. A. 103, 11993–8 (2006). -Gfi1: Gfi1-/-thymocytes and Gfi-/- DP, mRNA expression analysis. Yücel, R., Karsunky, H., Klein-Hitpass, L. & Möröy, T. The transc
- Id1: initial 1; levels 0-1. -Gfi1: Gfi1-/-thymocytes and Gfi-/- DP, mRNA expression analysis. Yücel, R., Karsunky, H., Klein-Hitpass, L. & Möröy, T. The transcriptional repressor Gfi1 affects development of early, uncommitted c-Kit+ T cell progenitors and CD4/CD8 lineage decision in the thymus. J. Exp. Med. 197, 831–44 (2003).
- Id3: initial 1; levels 0-1. -Delta: Thy1+ fetal thymocytes; in vitro culture (+/-DL1) + mRNA expression analysis. Franco, C. B. et al. Notch/Delta signaling constrains reengineering of pro-T cells by PU.1. Proc. Natl. Acad. Sci. U. S. A. 103, 11993–8 (2006). Bcl2-transgenic thy mocytes; in vitro culture (+/-DL1) + mRNA expression analysis. Taghon, T., Yui, M. a & Rothenberg, E. V. Mast cell lineage diversion of T lineage precursors by the essential T cell transcription factor GATA-3. Nat. Immunol. 8, 845–55 (2007). -Scl/Lyl/E: human AML cells; Lyl1 OE + mRNA expression analysis. San-Marina, S., Han, Y., Suarez Saiz, F.,
- Scl: initial 1; levels 0-1. - GFi1: zebrafish embryos; Gfi1KD, in situ RNA hybridization. Wei, W. et al. Gfi1.1 regulates hematopoietic lineage differentiation during zebrafish embryogenesis. Cell Res. 18, 677–85 (2008). - Gata 3: Bcl2-transgenic thymocytes, Gata3 OE and culture with OP9 stromal cells or OP9-DL1 (to assess Gata3 Notch-dep and indep functions), mRNA analysis, Taghon, T., Yui, M. a & Rothenberg, E. V. Mast cell lineage diversion of T lineage precursors by the essential T cell transcription factor GATA-3. Nat. Immunol. 8, 845–55 (2007). - Bcl11b: Bcl11b KO DN2a and DN2b; mRNA expression analysis. Li, L. et
- Scl_E2A: initial 1; levels 0-1
- Lmo2: initial 1; levels 0-1. -GFi1: zebrafish embryos; Gfi1KD, in situ RNA hybridization. Wei, W. et al. Gfi1.1 regulates hematopoietic lineage differentiation during zebrafish embryogenesis. Cell Res. 18, 677–85 (2008). -PU.1: 293T cell line, 416B myeloid cell line; PU.1 OE + Lmo2 promoter activity measurements, ChIP using PU.1 Ab. Landry, J.-R. et al. Expression of the leukemia oncogene Lmo2 is controlled by an array of tissue-specific elements dispersed over 100 kb and bound by Tal1/Lmo2, Ets, and Gata factors. Blood 113, 5783–92 (2009). Spi1-/- DN1, DN2a, DN2b. mRNA analysis. Champhekar et al. Regulation of early T-li
- Gfi1b: initial 1; levels 0-1. -Bcl11b: Bcl11b -/- thymocytes; mRNA expression analysis. ﻿L. Li, M. Leid, and E. V. Rothenberg, An early T cell lineage commitment checkpoint dependent on the transcription factor Bcl11b, Science, vol. 329, no. 5987, pp. 89–93, 2010. -Gata3: Bcl2-transgenic thymocytes, Gata3 OE and culture with OP9 stromal cells or OP9-DL1 (to assess Gata3 Notch-dep and indep functions), mRNA analysis, Taghon, T., Yui, M. a & Rothenberg, E. V. Mast cell lineage diversion of T lineage precursors by the essential T cell transcription factor GATA-3. Nat. Immunol. 8, 845–55 (2007). E2A-/- T cell lymphoma; Gata3 s
- Kit: initial 1; levels 0-1. - IL-7: FL LSK; in vitro T-cell culture + IL7 drop, mRNA analysis, Ikawa, T. et al. An essential developmental checkpoint for production of the T cell lineage. Science 329, 93–6 (2010). -Bcl11b: FL LSK; Bcl11b OE, in vitro T-cell culture, surface expression analysis using flow cytometry. Ikawa, T. et al. An essential developmental checkpoint for production of the T cell lineage. Science 329, 93–6 (2010). - Gata3: Bcl2-transgenic thymocytes, Gata3 OE and culture with OP9 stromal cells or OP9-DL1 (to assess Gata3 Notch-dep and indep functions), mRNA analysis. Taghon, T., Yui, M. a & Rothenberg,
- Flt3: initial 1; levels 0-1
- Pu.1: symbol Pu1; initial 1; levels 0-2. -IL-7Ra: FL LSK, in vitro T-cell culture + IL7 drop, mRNA analysis, Ikawa, T. et al. An essential developmental checkpoint for production of the T cell lineage. Science 329, 93–6 (2010). -Bcl11b: FL LSK; Bcl11b OE, in vitro T-cell culture, mRNA analysis. Ikawa, T. et al. An essential developmental checkpoint for production of the T cell lineage. Science 329, 93–6 (2010). -Ikaros: Ikaros-/- LSK, mRNA expression analysis. Spooner, C. J., Cheng, J. X., Pujadas, E., Laslo, P. & Singh, H. A recurrent network involving the transcription factors PU.1 and Gfi1 orchestrates innate and adaptive immune c
- Lyl1: initial 1; levels 0-1. -Lmo2: Lmo2/Mx/YFP transgenic DN3 leukemic cells; mRNA expression analysis. McCormack, M. P. et al. The Lmo2 oncogene initiates leukemia in mice by inducing thymocyte self-renewal. Science 327, 879–83 (2010). -PU.1: 416B cell line; ChIP using Pu.1 Ab, Lyl promoter activity measurements (wt/mut PU.1 site). Landry, J.-R. et al. Expression of the leukemia oncogene Lmo2 is controlled by an array of tissue-specific elements dispersed over 100 kb and bound by Tal1/Lmo2, Ets, and Gata factors. Blood 113, 5783–92 (2009). Spi1-/- DN1, DN2a, DN2b. mRNA analysis. Champhekar et al. Regulation of early T-l
- Hhex: initial 1; levels 0-1. -Lmo2: Lmo2/Mx/YFP transgenic DN3 leukemic cells; mRNA expression analysis. McCormack, M. P. et al. The Lmo2 oncogene initiates leukemia in mice by inducing thymocyte self-renewal. Science 327, 879–83 (2010). -Hhex: 416B progenitor cell line; analysis of Hhex enhancer containing Scl sites. Donaldson, I. J. et al. Genome-wide identification of cis-regulatory sequences controlling blood and endothelial development. Hum. Mol. Genet. 14, 595–601 (2005). HPC-7 progenitor cell line; ChIP-Seq using Scl Ab on putative enhancer. Wilson, N. K. et al. The transcriptional program controlled by the stem ce
- Ikaros: initial 1; levels 0-1. -Pu.1: Thy1+ fetal thymocytes; PU.1 OE + mRNA expression analysis. Franco, C. B. et al. Notch/Delta signaling constrains reengineering of pro-T cells by PU.1. Proc. Natl. Acad. Sci. U. S. A. 103, 11993–8 (2006). Spi1-/- DN1, DN2a, DN2b. mRNA analysis. Champhekar et al. Regulation of early T-lineage gene expression and developmental progression by the progenitor cell transcription factor. Genes & Development 29:832–848 (2015) FLDN1, FLDN2a, FLDN2b, ThyDN3, ThyDP. ChIP-seq using Ab against PU.1. Zhang J. et al. Dynamic transformations of genome-wide epigenetic marking and transcriptional control
- EBF1: initial 0; levels 0-1. - Stat5: IL7Ra-/- pre-pro B-cells, constitutive IL7 signalling activation + mRNA expression analysis, Kikuchi, K., Lai, A. Y., Hsu, C.-L. & Kondo, M. IL-7 receptor signaling is necessary for stage transition in adult B cell development through up-regulation of EBF. J. Exp. Med. 201, 1197–203 (2005). -Delta: FL Lin-/Kit+ cells; in vitro culture (+/- DL1) + mRNA expression analysis. Taghon, T. N., David, E.-S., Zúñiga-Pflücker, J. C. & Rothenberg, E. V. Delayed, asynchronous, and reversible T-lineage specification induced by Notch/Delta signaling. Genes Dev. 19, 965–78 (2005). -Notch1: LSK BM pr
- Pax5: initial 0; levels 0-1
- Foxo1: initial 0; levels 0-1
- Bcl11a: initial 1; levels 0-1. -Pu.1: Thy1+ fetal thymocytes; PU.1 OE + mRNA expression analysis. Franco, C. B. et al. Notch/Delta signaling constrains reengineering of pro-T cells by PU.1. Proc. Natl. Acad. Sci. U. S. A. 103, 11993–8 (2006). - Gata3: Gata3-/- and Gata3+/- in vivo and OP9/Delta coculture + quantitative RT-PCR Garcia-Ojeda, M. et al. ﻿GATA-3 promotes T-cell specification by repressing B-cell potential in pro – T cells in mice. Blood 121, 10, 1749-1759 (2013)
- E2A_gene: initial 1; levels 0-1. -Delta (weak): Bcl2-transgenic thymocytes; in vitro culture (+/-DL1) + mRNA expression analysis. Taghon, T., Yui, M. a & Rothenberg, E. V. Mast cell lineage diversion of T lineage precursors by the essential T cell transcription factor GATA-3. Nat. Immunol. 8, 845–55 (2007).
- E2A_protein: initial 1; levels 0-1
- Ets1: initial 0; levels 0-1. -Pu.1: Thy1+ fetal thymocytes; PU.1 OE + mRNA expression analysis. Franco, C. B. et al. Notch/Delta signaling constrains reengineering of pro-T cells by PU.1. Proc. Natl. Acad. Sci. U. S. A. 103, 11993–8 (2006). E15.5 fetal thymocytes (DN2, DN3), expressing PU.1, in OP9-DL1 or OP9-control. mRNA analysis. Scid.adh.2C2 cells, expressing PU.1, cultured with or without GSI. mRNA analysis. Morales del Real et al, Architecture of a lymphomyeloid developmental switch controlled by PU.1, Notch and Gata3. Development 140, 1207-1219 (2013) Spi1-/- DN1, DN2a, DN2b. mRNA analysis. Champhekar et al. Regula
- Myb: initial 1; levels 0-1. -Pu.1: Thy1+ fetal thymocytes; PU.1 OE + mRNA expression analysis. Franco, C. B. et al. Notch/Delta signaling constrains reengineering of pro-T cells by PU.1. Proc. Natl. Acad. Sci. U. S. A. 103, 11993–8 (2006).
- prog_ass_Eprot: initial 1; levels 0-1. -Lmo2: Lmo transgenic immature T-cell line; EMSA assay using Lmo2 and Tal1 Ab. Post-transcriptional regulatory interaction. Grütz, G. G. et al. The oncogenic T cell LIM-protein Lmo2 forms part of a DNA-binding complex specifically in immature T cells. EMBO J. 17, 4594–605 (1998). Lmo2/Mx/YFP transgenic DN3 leukemic cells; mRNA expression analysis. McCormack, M. P. et al. The Lmo2 oncogene initiates leukemia in mice by inducing thymocyte self-renewal. Science 327, 879–83 (2010). -Lyl1 Lyl-/- and wt thymocytes; mRNA expression analysis. Zohren, F. et al. The transcription factor Lyl-1 regulates
- CD25: initial 0; levels 0-1. - Delta: FL Lin-Kit+ cells; in vitro culture (+/- DL1) + surface expression analysis using flow cytometry Taghon, T. N., David, E.-S., Zúñiga-Pflücker, J. C. & Rothenberg, E. V. Delayed, asynchronous, and reversible T-lineage specification induced by Notch/Delta signaling. Genes Dev. 19, 965–78 (2005). DN3 thymocytes with inhibitor of Notch signalling (DNMAML); surface expression analysis using flow cytometry. Maillard, I. et al. The requirement for Notch signaling at the beta-selection checkpoint in vivo is absolute and independent of the pre-T cell receptor. J. Exp. Med. 203, 2239–45 (2006).
- Runx3: initial 1; levels 0-1. - Scl/Lyl/E: SCL-/- yolk sac cell line; Scl OE + mRNA expression profiling yolk sac / FL; ChIP using Scl Ab. Landry, J.-R. et al. Runx genes are direct targets of Scl/Tal1 in the yolk sac and fetal liver. Blood 111, 3005–14 (2008). -Pu.1: Thy1+ fetal thymocytes; PU.1 OE + mRNA expression analysis. Franco, C. B. et al. Notch/Delta signaling constrains reengineering of pro-T cells by PU.1. Proc. Natl. Acad. Sci. U. S. A. 103, 11993–8 (2006). -Delta: human postnatal thymocytes, OP9-DL1 coculture with various concentrations of GSI, mRNA expression analysis. Van de Walle, I. et al. An early decreas
- Gata3: initial 1; levels 0-2. -Stat5: Stat5 -/- Th2 cells (stimulated with IL-2 and IL-33); flow cytometry with intracellular staining with GATA3 Ab + ChIP with Stat5 Ab. Guo, L. et al. IL-1 family members and STAT activators induce cytokine production by Th2 , Th17 , and Th1 cells. 106, (2009). http://www.ncbi.nlm.nih.gov/pubmed/19666510 -Gfi1b: E2A-/- T cell lymphoma; Gfi1b OE, mRNA expression analysis. Xu, W. & Kee, B. L. Growth factor independent 1B (Gfi1b) is an E2A target gene that modulates Gata3 in T-cell lymphomas. Blood 109, 4406–14 (2007). -Delta [absent in humans]: FL Lin-Kit+ cells; in vitro culture (+/- DL1)
- TCF1: initial 1; levels 0-1. - Gata3: Bcl2-transgenic thymocytes, Gata3 OE and culture with OP9 stromal cells or OP9-DL1 (to assess Gata3 Notch-dep and indep functions), mRNA analysis, Taghon, T., Yui, M. a & Rothenberg, E. V. Mast cell lineage diversion of T lineage precursors by the essential T cell transcription factor GATA-3. Nat. Immunol. 8, 845–55 (2007). -TCF1: LSK cells; TCF-1 OE + mRNA expression analysis, ChIP using TCf-1 Ab. Weber, B. N. et al. A critical role for TCF-1 in T-lineage specification and differentiation. Nature 476, 63–8 (2011). - IL-7: FL LSK, in vitro T-cell culture + IL7 drop, mRNA analysis, Ika
- HEB_gene: initial 1; levels 0-1. -Pu.1: Thy1+ fetal thymocytes; PU.1 OE + mRNA expression analysis. Franco, C. B. et al. Notch/Delta signaling constrains reengineering of pro-T cells by PU.1. Proc. Natl. Acad. Sci. U. S. A. 103, 11993–8 (2006). Spi1-/- DN1, DN2a, DN2b. mRNA analysis. Champhekar et al. Regulation of early T-lineage gene expression and developmental progression by the progenitor cell transcription factor. Genes & Development 29:832–848 (2015) FLDN1, FLDN2a, FLDN2b, ThyDN3, ThyDP. ChIP-seq using Ab against PU.1. Zhang J. et al. Dynamic transformations of genome-wide epigenetic marking and transcriptional control
- HEB: initial 1; levels 0-1. -Pu.1: Thy1+ fetal thymocytes; PU.1 OE + mRNA expression analysis. Franco, C. B. et al. Notch/Delta signaling constrains reengineering of pro-T cells by PU.1. Proc. Natl. Acad. Sci. U. S. A. 103, 11993–8 (2006). Spi1-/- DN1, DN2a, DN2b. mRNA analysis. Champhekar et al. Regulation of early T-lineage gene expression and developmental progression by the progenitor cell transcription factor. Genes & Development 29:832–848 (2015) FLDN1, FLDN2a, FLDN2b, ThyDN3, ThyDP. ChIP-seq using Ab against PU.1. Zhang J. et al. Dynamic transformations of genome-wide epigenetic marking and transcriptional control
- HEB_E2A: initial 1; levels 0-1. -Pu.1: Thy1+ fetal thymocytes; PU.1 OE + mRNA expression analysis. Franco, C. B. et al. Notch/Delta signaling constrains reengineering of pro-T cells by PU.1. Proc. Natl. Acad. Sci. U. S. A. 103, 11993–8 (2006). - Id2: E47+/+ and E47-/- FL derived CLP (Flt3+), CLP (Flt3-) in OP9-DL4 and OP9 culture; mRNA expression analysis. Pereira de Sousa A. et al. Inhibitors of DNA binding proteins restrict T cell potential by repressing Notch1 expression in Flt3-negative common lymphoid progenitors. J Immunol 189(8):3822-3830. - Id3: E47+/+ and E47-/- FL derived CLP (Flt3+), CLP (Flt3-) in OP9-DL4 and OP9
- Bcl11b: initial 0; levels 0-1. -IL-7: Bcl11b-/- LSK; Bcl11b OE and subsequent in vitro diff into T cells (DLL4-IL7 medium), IL-7 drop, mRNA analysis, Ikawa, T. et al. An essential developmental checkpoint for production of the T cell lineage. Science 329, 93–6 (2010). http://www.ncbi.nlm.nih.gov/pubmed/20595615 -Gfi1b: K562 myeloid leukemic line (naturally Gfi1b OE); Gfi1b KD + mRNA expression profiling. Koldehoff, M., Zakrzewski, J. L., Klein-Hitpass, L., Beelen, D. W. & Elmaagacli, A. H. Gene profiling of growth factor independence 1B gene (Gfi-1B) in leukemic cells. Int. J. Hematol. 87, 39–47 (2008). -Notch: Thy1+ fetal
- Runx1: initial 1; levels 0-2. - Ikaros: Ikaros-/- adult DN thymocytes, mRNA expression analysis. Chari, S. & Winandy, S. Ikaros regulates Notch target gene expression in developing thymocytes. J. Immunol. 181, 6265–74 (2008). - Notch signalling: Delta Thy+ fetal thymocytes, in vitro culture (+/-DL1) + mRNA expression analysis. Franco, C. B. et al. Notch/Delta signaling constrains reengineering of pro-T cells by PU.1. Proc. Natl. Acad. Sci. U. S. A. 103, 11993–8 (2006). Notch1 Bcl2 transgenic thymocytes; in vitro culture (+/- DL1) + mRNA expression analysis. Taghon, T., Yui, M. a & Rothenberg, E. V. Mast cell lineage divers
- Lef1: initial 0; levels 0-2. -IL7: IL7Ra transgenic immature thymocytes, IL-7 stimulation + mRNA expression analysis, Yu, Q., Erman, B., Park, J., Feigenbaum, L. & Singer, A. IL-7 Receptor Signals Inhibit Expression of Transcription Factors TCF-1 , LEF-1 , and ROR ␥ t : Impact on Thymocyte Development The Journal of Experimental Medicine. 200, (2004). - Gata 3: Bcl2-transgenic thymocytes, Gata3 OE and culture with OP9 stromal cells or OP9-DL1 (to assess Gata3 Notch-dep and indep functions), mRNA analysis, Taghon, T., Yui, M. a & Rothenberg, E. V. Mast cell lineage diversion of T lineage precursors by the essential T cell
- Gfi1: initial 0; levels 0-1. -Ikaros: Ikaros-/- LSK with Gfi1-GFP reporter, mRNA expression analysis. Spooner, C. J., Cheng, J. X., Pujadas, E., Laslo, P. & Singh, H. A recurrent network involving the transcription factors PU.1 and Gfi1 orchestrates innate and adaptive immune cell fates. Immunity 31, 576–86 (2009). -Gfi1b: E2A-/-Tcell lymphoma; Gfib OE + mRNA expression analysis. Xu, W. & Kee, B. L. Growth factor independent 1B (Gfi1b) is an E2A target gene that modulates Gata3 in T-cell lymphomas. Blood 109, 4406–14 (2007). Gfi1b transgenic thymocytes; mRNA expression analysis. Doan, L. L. et al. Targeted transcriptional
- pTa: initial 0; levels 0-1. - IL-7: FL LSK, in vitro T cell culture + IL7 drop, mRNA analysis, Ikawa, T. et al. An essential developmental checkpoint for production of the T cell lineage. Science 329, 93–6 (2010). -Bcl11b: FL LSK; Bcl11b OE, in vitro T-cell culture, mRNA analysis. Ikawa, T. et al. An essential developmental checkpoint for production of the T cell lineage. Science 329, 93–6 (2010). -Gata 3: Bcl2-transgenic thymocytes, Gata3 OE and culture with OP9 stromal cells or OP9-DL1 (to assess Gata3 Notch-dep and indep functions), mRNA analysis, Taghon, T., Yui, M. a & Rothenberg, E. V. Mast cell lineage diversion o
- TCRb: initial 0; levels 0-1. - Gata3: p5424 T-cell line; measurement of TCR-beta enhancer activity (wt/mut GATA binding site). Yang, X. O., Doty, R. T., Hicks, J. S. & Willerford, D. M. Regulation of T-cell receptor D beta 1 promoter by KLF5 through reiterated GC-rich motifs. Blood 101, 4492–9 (2003). -Ets1: p19 cell line; Ets1 OE + analysis of TCRbeta enhancer activity. Kim, W. Y. et al. Mutual activation of Ets-1 and AML1 DNA binding by direct interaction of their autoinhibitory domains. EMBO J. 18, 1609–20 (1999). -Runx1: p19 cell line; Runx1 OE + analysis of TCR beta enhancer activity. Kim, W. Y. et al. Mutual activat